Automatic matches of the figure's words to Homo sapiens gene names (unchecked): CTNNB1, LRP6, LRP5, GSK3B, CDK4
Automatic matches of the figure's words to Mus musculus gene names (unchecked): Ctnnb1, Lrp6, Lrp5, Cdk4

Caption: Sdy-1 acts on the Wnt signaling pathway. When the Wnt pathway is activated, β-catenin is in a free state and enters the nucleus to bind to TCF and activate downstream target genes. Sdy-1 can reduce free β-catenin and prevent transcription of downstream target genes.
Paper: Sdy-1 Executes Antitumor Activity in HepG2 and HeLa Cancer Cells by Inhibiting the Wnt/β-Catenin Signaling Pathway. Mengyu Sun, et al. Mar Drugs. 2022 Feb;20(2):125. PMC8877534, F9
Pathway figure: Sdy-1 Executes Antitumor Activity in HepG2 and HeLa Cancer Cells by Inhibiting the Wnt/Beta-Catenin Signaling Pathway
